A KEGG ortholog group

## Functional classification
  KEGG Orthology (KO) > Not Included in Pathway or Brite > Unclassified: metabolism > Enzymes with EC numbers
  Enzymes > 4. Lyases > 4.3  Carbon-nitrogen lyases > 4.3.2  Amidine-lyases > 4.3.2.8  this ortholog

Name of this ortholog: gamma-glutamylamine cyclotransferase
KEGG ortholog K19761
Symbol: GGACT
EC: 4.3.2.8

## Genes in model organisms
  Homo sapiens (human): GGACT
  Mus musculus (house mouse): Ggact
  Caenorhabditis elegans (nematode): F42A10.9
  Arabidopsis thaliana (thale cress): AT3G02910, AT5G46720
  Rattus norvegicus (rat): Ggact
  Danio rerio (zebrafish): ggact.3, ggact.2, ggact.1

## Cross-references
  GO: 0061929

## References
  Oakley AJ et al. Identification and characterization of gamma-glutamylamine cyclotransferase, an enzyme responsible for gamma-glutamyl-epsilon-lysine catabolism. J Biol Chem 285:9642-8 (2010) doi:10.1074/jbc.M109.082099
